A KEGG ortholog group

Functional classification
KEGG Orthology (KO) > Not Included in Pathway or Brite > Unclassified: metabolism > Enzymes with EC numbers
Enzymes > 3. Hydrolases > 3.2  Glycosylases > 3.2.1  Glycosidases, i.e. enzymes that hydrolyse O- and S-glycosyl compounds > 3.2.1.89  arabinogalactan endo-beta-1,4-galactanase

This ortholog is arabinogalactan endo-1,4-beta-galactosidase.
KEGG ortholog K01224
EC: 3.2.1.89

Genes in model organisms
Bacillus subtilis subsp. subtilis 168: ganB

Cross-references
GO: 0031218

References
Shipkowski S and Brenchley JE. Bioinformatic, genetic, and biochemical evidence that some glycoside hydrolase family 42 beta-galactosidases are arabinogalactan type I oligomer hydrolases. Appl Environ Microbiol 72:7730-8 (2006) PMID:17056685
